MNXR122610: RXN-9056.c

Reaction: S-adenosyl-L-homocysteine + H(+) + 7-hydroxy-2',4',5'-trimethoxyisoflavone = S-adenosyl-L-methionine + 2',7-Dihydroxy-4',5'-dimethoxyisoflavone
Mass and charge balanced.

The same reaction in each source database:
- MetaCyc RXN-9056: S-adenosyl-L-methionine + 2',7-dihydroxy-4',5'-dimethoxyisoflavone => H+ + 7-hydroxy-2',4',5'-trimethoxyisoflavone + S-adenosyl-L-homocysteine
- ModelSEED rxn25334 (RXN-9056.c): S-Adenosyl-L-methionine + 2',7-dihydroxy-4',5'-dimethoxyisoflavone = S-Adenosyl-homocysteine + H+ + 7-Hydroxy-2',4',5'-trimethoxyisoflavone
